Type: protein
Organism: Homo sapiens

Curated causal relations that act on it:
- JMJD6 (Bifunctional arginine demethylase and lysyl-hydroxylase JMJD6) down-regulates the activity of [this protein] by cleavage at Arg171 (HPAFKRRrRVNSDCD).
  Evidence (PMID 32048991; Mus musculus, MEF cell): JMJD6 cleaves [this protein]. we propose that JMJD6 is the cognate protease of [this protein] and cleaves at the R171 site within [this protein]. Experiments using purified JMJD6 showed that it could make a cut in an enzyme called [this protein], which belongs to the group of proteins that hold P-TEFb in its inactive form. The levels of activated Pol II were lower in cells without JMJD6 and higher in those without [this protein]. Together, the results suggest that JMJD6 cuts [this protein] to release P-TEFb, which then activates Pol II.

Regulated entity: MEPCE
Identifier: Q7L2J0
Protein name: 7SK snRNA methylphosphate capping enzyme